ZNF326: innate immunity interactions
Curated in InnateDB. Organism: Homo sapiens.

- BMI1 interacts with ZNF326 (physical association). coimmunoprecipitation, epithelial cell, prostate gland, PMID 24457600; affinity chromatography technology, PMID 24457600
- EED interacts with ZNF326 (physical association). anti bait coimmunoprecipitation, epithelial cell, prostate gland, PMID 24457600; affinity chromatography technology, PMID 24457600
- RNF2 interacts with ZNF326 (physical association). anti bait coimmunoprecipitation, epithelial cell, prostate gland, PMID 24457600; affinity chromatography technology, PMID 24457600
- SUZ12 interacts with ZNF326 (physical association). anti bait coimmunoprecipitation, epithelial cell, prostate gland, PMID 24457600; affinity chromatography technology, PMID 24457600